Reaction: Periplasmic lipopolysaccharide group O:3 10 with a long O antigen polysaccharide + undecaprenyl diphosphate = Periplasmic O antigen group O:3 10 polysaccharide with a long chain length (25 repeat units) + Core oligosaccharide lipid A
Not balanced or not checked.
Compounds:
- Periplasmic lipopolysaccharide group O:3 10 with a long O antigen polysaccharide (MNXM1092123; biggM:LPS3_10__L)
- undecaprenyl diphosphate (MNXM1364680; chebi:53042), C55H92O7P2, charge 0, SMILES CC(C)=CCCC(C)=CCCC(C)=CCCC(C)=CCCC(C)=CCCC(C)=CCCC(C)=CCCC(C)=CCCC(C)=CCCC(C)=CCCC(C)=CCOP(=O)(O)OP(=O)(O)O
- Periplasmic O antigen group O:3 10 polysaccharide with a long chain length (25 repeat units) (MNXM1092331; biggM:OA3_10__L)
- Core oligosaccharide lipid A (MNXM47647; biggM:colipa), C176H307N2O100P4, charge -7, SMILES CCCCCCCCCCCCCC(=O)OC(CCCCCCCCCCC)CC(=O)OC1C(NC(=O)CC(CCCCCCCCCCC)OC(=O)CCCCCCCCCCC)C(OCC2OC(OP(=O)([O-])O)C(NC(=O)CC(O)CCCCCCCCCCC)C(OC(=O)CC(O)CCCCCCCCCCC)C2O)OC(COC2(C(=O)[O-])CC(OC3(C(=O)[O-])CC(OC4(C(=O)[O-])CC(O)C(O)C(C(O)CO)O4)C(OC4OC(C)C(O)C(O)C4O)C(C(O)CO)O3)C(OC3OC(C(O)CO)C(OP(=O)([O-])O)C(OC4OC(C(O)COC5OC(C(O)CO)C(O)C(O)C5O)C(OP(=O)([O-])O)C(OC5OC(COC6OC(CO)C(O)C(O)C6O)C(O)C(OC6OC(CO)C(O)C(O)C6OC6OC(COC7OC(C(O)CO)C(O)C(O)C7O)C(O)C(O)C6O)C5O)C4O)C3O)C(C(O)CO)O2)C1OP(=O)([O-])O

The same reaction in each source database:
- BiGG: H+ + Undecaprenyl diphosphate + Periplasmic lipopolysaccharide group O:3 10 with a long O antigen polysaccharide = Core oligosaccharide lipid A + Periplasmic O antigen group O:3 10 polysaccharide with a long chain length (25 repeat units)

Names: Long O-antigen consisting of 25 repeat units group O:3 10 to lipopolysaccharide ligase

Source identifiers: BiGG OA3_10LL
MetaNetX MNXR159926
